Rifamycin W Analogues from Amycolatopsis mediterranei S699 Δrif-orf5 Strain
Rifamycin W Analogues from Amycolatopsis mediterranei S699 Δrif-orf5 Strain. Yanrong Shi, et al. Biomolecules. 2021 Jul;11(7):920. PMC8301457, F3

Proposed biosynthetic pathway of compounds from mutant Δrif-orf5.
